Relations of Homo sapiens CERS3 in HumanCyc, through Pathway Commons
The pairs below are inferred automatically from reactions and complexes. Any citations are for those, not for the pair itself.

CERS3 catalyses a step that follows the step catalysed by ACER1 [PMID 22038835]; ACER2 [PMID 22038835]; ASAH1 [PMID 22038835]; ASAH2 [PMID 22038835]; SGPP1 [PMID 22038835]; SGPP2 [PMID 22038835].
CERS3 catalyses a step that precedes the step catalysed by AACS [PMID 7061490, 12623130, 16100120, 16793762, 18165233, 20102333 and 10 more]; ABHD14B [PMID 22038835, 31478652]; ACAA1 [PMID 6766863, 11330072, 22038835]; ACAA2 [PMID 18371312, 22038835]; ACAT1 [PMID 5725512, 17371050, 22038835]; ACAT2 [PMID 15733928, 22038835]; ACLY [PMID 1371749, 16100120, 16793762, 18165233, 20502986, 20919646 and 14 more]; ACSBG1 [PMID 10954726, 12975357, 16100120, 16371355, 16793762, 18165233 and 9 more]; ACSBG2 [PMID 10954726, 12975357, 16100120, 16371355, 16793762, 18165233 and 9 more]; ACSF3 [PMID 21846720, 22038835]; ACSL1 [PMID 10548543, 16100120, 16793762, 17379924, 17681178, 18165233 and 9 more]; ACSL3 [PMID 10548543, 11889465, 12525535, 16100120, 16793762, 17379924 and 13 more]; ACSL6 [PMID 10548543, 15655248, 16100120, 16793762, 17379924, 17681178 and 10 more]; ACSM1 [PMID 10434065, 11470804, 22038835]; ACSM3 [PMID 22038835]; ACSM4 [PMID 22038835]; ACSM5 [PMID 22038835]; ACSM6 [PMID 22038835]; ACSS1 [PMID 22038835]; ACSS2 [PMID 10843999, 16100120, 16793762, 18165233, 20502986, 20919646 and 7 more]; ACSS3 [PMID 22038835]; ALDH1B1 [PMID 22038835]; ALDH3A1 [PMID 22038835]; ALDH3B1 [PMID 22038835]; ALDH3B2 [PMID 22038835].
CERS3 catalyses a step that precedes the step catalysed by ALDH6A1 [PMID 1527093, 10947204, 22038835]; BCKDHA [PMID 2365818, 3718468, 9621512, 22038835]; BCKDHB [PMID 2365818, 3718468, 9621512, 22038835]; CPT1A [PMID 9691089, 22038835]; CPT1B [PMID 9344464, 22038835]; CPT1C [PMID 22038835]; CPT2 [PMID 1528846, 22038835]; DBT [PMID 2365818, 3718468, 9621512, 22038835]; DHTKD1 [PMID 22038835, 23141293]; DLD [PMID 2365818, 3718468, 9621512, 22038835]; HADHB [PMID 7639525, 22038835]; PNPLA1 [PMID 22038835, 28248318]; SCP2 [PMID 10706581, 22038835]; SLC27A2 [PMID 10198260, 10479480, 10749848, 11980911, 16100120, 16793762 and 12 more]; SLC27A5 [PMID 10479480, 10749848, 11980911, 16100120, 16793762, 18165233 and 9 more].
CERS3 controls consumption of 6-hydroxysphingosine(1+) [PMID 22038835]; phytosphingosine(1+) [PMID 22038835]; sphingosine(1+) [PMID 22038835]; ultra-long-chain fatty acyl-CoA(4-) [PMID 22038835].
CERS3 controls production of N-(omega-hydroxytriacontanoyl)sphingosine [PMID 22038835].